Pathway figure: Signal pathway activation by different surface PRRs
Paper: Epithelial Cell Innate Response to Candida albicans. J.R. Naglik, et al. Adv Dent Res. 2011 Apr;23(1):50-55. PMC3144045, F1
Possible Homo sapiens genes, matched automatically to the figure's text: SRC, MYD88, MAL, SYK, IRAK2, IRAK1, IRAK4, CARD9, MALT1, TRAF6, BCL10, HFE

Caption: Signal pathway activation by different surface PRRs. All known PRRs activate MAPK and NF-κB signal pathways but may differ in the extent to which they activate these pathways or which combination of these pathways are activated, thus allowing differences in the responses generated. Here we show the different upstream mechanisms by which different families of PRRs activate these pathways. TLRs are the best-described family and utilize Toll/IL-1 receptor domain-containing adapter proteins such as MyD88, MAL, TRAM, and TRIF. The other surface PRRs usually signal using ITAM and ITIM domains. Examples of ITAM domain-containing PRRs include the C-type lectin dectin-1. These proteins either contain an ITAM domain within their cytoplasmic region (as with dectin-1) or associate with an ITAM-containing transducing protein (e.g., dectin-2 with FcRγ). Dectin-1 utilizes Src kinases and Syk kinase to activate a complex containing CARD9, MALT1, and Bcl10 to activate the downstream signal pathways. ITIM domain-containing PRRs are generally considered to be inhibitory, activating the inhibitory phosphatases SHP1 and SHP2, although there is some evidence to suggest that they may also play a role in activation. Examples of these proteins include the S-type lectins or Siglecs.
